MNXR129754: glutamate--cysteine ligase

Reaction: alpha-Aminoethylglutarate + (2S)-2-aminobutanoate + ATP = alpha-Aminoethylglutaryl-L-alpha-aminobutyrate + ADP + phosphate
Not balanced or not checked.
Compounds:
- alpha-Aminoethylglutarate (MNXM163730; sabiorkM:25369), C6H11NO4, charge 0, SMILES NCC(CCC(=O)O)C(=O)O
- (2S)-2-aminobutanoate (MNXM17054; chebi:74359), C4H9NO2, charge 0, SMILES CC[C@H]([NH3+])C(=O)[O-]
- ATP (MNXM3; chebi:30616), C10H12N5O13P3, charge -4, SMILES NC1=NC=NC2=C1N=CN2[C@@H]1O[C@H](COP(=O)([O-])OP(=O)([O-])OP(=O)([O-])[O-])[C@@H](O)[C@H]1O
- alpha-Aminoethylglutaryl-L-alpha-aminobutyrate (MNXM166938; sabiorkM:25368)
- ADP (MNXM40333; chebi:456216), C10H12N5O10P2, charge -3, SMILES NC1=NC=NC2=C1N=CN2[C@@H]1O[C@H](COP(=O)([O-])OP(=O)([O-])[O-])[C@@H](O)[C@H]1O
- phosphate (MNXM9; chebi:43474), HO4P, charge -2, SMILES [H]OP(=O)([O-])[O-]
EC numbers: 6.3.2.2 (glutamate--cysteine ligase)

The same reaction in each source database:
- SABIO-RK 10479: ATP + L-alpha-Aminobutyrate + alpha-Aminoethylglutarate = ADP + Phosphate + alpha-Aminoethylglutaryl-L-alpha-aminobutyrate
